BLTP3A (Homo sapiens): relations recorded in Comparative Toxicogenomics Database
This database curates links between chemicals and genes. Its gene-to-gene pairs are inferred by rule, often only because both genes are linked to the same chemical, so the cited papers may not show a direct effect.

BLTP3A has its expression controlled by TGFB1 [PMID 30165855].
BLTP3A has its state changed by AQP7 [PMID 11972053, 32406909]; AQP9 [PMID 11972053, 19341753, 32406909]; AS3MT [PMID 28537708, 32406909]; CTSL [PMID 23968587, 32406909]; GSTO1 [PMID 16930657, 32406909]; PNP [PMID 12928150, 19248796, 32406909]; SLCO1B1 [PMID 16479312, 32406909].
BLTP3A is affected by 17beta-estradiol [PMID 23019147, 30165855]; Aflatoxin B2 alpha [PMID 30157460]; FR900359 [PMID 37730182]; N-methyl-4-phenylpyridinium [PMID 24810058]; S-(1,2-dichlorovinyl)-L-cysteine [PMID 33725128]; Salinomycin [PMID 19682730]; aristolochic acid A [PMID 33212167]; arsenite(3-) [PMID 32406909]; benzo[a]pyrene [PMID 27901495, 30157460]; benzo[a]pyrene diol epoxide I [PMID 19150397, 20382639]; benzo[e]pyrene [PMID 30157460]; bisphenol A [PMID 31601247]; caffeine [PMID 35688186]; calcitriol [PMID 16002434]; cyclosporin A [PMID 20106945, 21632981, 25562108]; dicrotophos [PMID 28302478]; doxorubicin [PMID 29803840]; fulvestrant [PMID 31601247]; gold molecular entity [PMID 34973136]; methapyrilene [PMID 30157460]; paracetamol [PMID 21420995, 29067470, 33387578]; perfluorononanoic acid [PMID 32588087]; sunitinib [PMID 31533062]; temozolomide [PMID 31758290]; valproic acid [PMID 17963808, 23179753, 25979313, 28001369].
BLTP3A is in a complex with G3BP1.